FCGR3A: innate immunity interactions
Curated in InnateDB. Organism: Homo sapiens.

- CD14 physically associates with FCGR3A (CD16A) (physical association; CD14 DNA). fluorescent resonance energy transfer, monocyte, PMID 11745332